Ceramide

SwissLipids class SLM:000399814.
Abbreviation: Cer
Synonyms: N-acyl-sphingoid base
Parent class: Ceramides and derivatives
Formula: C4H7NO3R2
SMILES: OC[C@H](NC([*])=O)[C@H](O)[*]
ChEBI: CHEBI:83273
Subclasses: Ceramide (iso-d17:1(4E)); Ceramide (iso-d17:0); Ceramide (iso-t17:0); Ceramide (d18:0); Ceramide (t18:0); Ceramide (d18:1(4E)); Ceramide (d20:0); Ceramide (d20:1(4E)); Ceramide (t16:0); Ceramide (d16:1(4E)); Ceramide (d16:0); Ceramide (t14:0); Ceramide (d14:1(4E)); Ceramide (d14:0); Ceramide (t20:0)
Lipid structures in the class: 1302
PMIDs: 10861297, 10888667, 11006294, 14741383, 9125199

1 1,2-diacyl-sn-glycero-3-phospho-1D-myo-inositol + 1 Ceramide => 1 Ceramide phosphoinositols + 1 1,2-diacyl-sn-glycerol (RHEA:55589), catalysed by AUR1 (Saccharomyces cerevisiae S288c)
1 Ceramide phosphomannosylinositols + 1 H2O => 1 H+ + 1 Ceramide + 1 mannosylinositol-1-phosphate (RHEA:55697), catalysed by ISC1 (Saccharomyces cerevisiae S288c)
Proteins acting on it or on its members in Saccharomyces cerevisiae (strain ATCC 204508 / S288c) (Baker's yeast): AUR1 (Inositol phosphorylceramide synthase catalytic subunit AUR1), ISC1 (Inositol phosphosphingolipids phospholipase C)